Organism: Homo sapiens

Regulation collected from pathway and interaction resources:
1. E2F4 (Transcription factor E2F4) regulates transcription of [this gene product] [HTRIdb; PMID 17531812]

Intercellular roles and location: ecm, ecm regulator, extracellular, receptor, secreted, secreted enzyme, secreted peptidase

Target: ADAMTS10
Identifier: Q9H324
Protein name: A disintegrin and metalloproteinase with thrombospondin motifs 10